MNXR159702: RXN-7746

Reaction: 2-methyl-3-oxosuccinate(2-) = CO2 + 2-oxobutanoate
Not balanced or not checked.
Compounds:
- 2-methyl-3-oxosuccinate(2-) (MNXM1091710; biggM:2m3os)
- CO2 (MNXM13; chebi:16526), CO2, charge 0, SMILES O=C=O
- 2-oxobutanoate (MNXM159; chebi:16763), C4H5O3, charge -1, SMILES CCC(=O)C(=O)[O-]

The same reaction in each source database:
- BiGG MOADC (RXN-7746): 2-Oxobutanoate + CO2 CO2 = H+ + 2-methyl-3-oxosuccinate(2-)
